PRSS3: pathway-derived functional interactions
Reactome functional interaction network. Organism: Homo sapiens.

PRSS3 acts on [catalysis] DEFA5, REG3A, REG3G, TCN1.